# Motesanib diphosphate (USAN)
KEGG drug D08947
Also called: Motesanib phosphate (JAN)

Properties
* Formula: C22H23N5O. 2H3PO4
* Exact mass: 569.1441
* Mol weight: 569.44

Efficacy
* Antineoplastic, Angiogenesis inhibitor, Receptor tyrosine kinase inhibitor

Targets
* PDGFRA
* PDGFRB
* RET
* VEGFR1 (FLT1)
* VEGFR2 (KDR)
* VEGFR3 (FLT4)
* KIT (CD117)

Pathways of the targets
* MAPK signaling pathway (hsa04010)
* PI3K-Akt signaling pathway (hsa04151)
* VEGF signaling pathway (hsa04370)
* Pathways in cancer (hsa05200)

Interactions
* Drug interaction

Class
* Antineoplastic
* DG01918  Tyrosine kinase inhibitor
* DG01917  Receptor tyrosine kinase inhibitor

Classification
* Drug groups > Antineoplastic > DG01918  Tyrosine kinase inhibitor > DG01917  Receptor tyrosine kinase inhibitor > DG01262  Motesanib
* Target-based classification of drugs > Protein kinases > Receptor tyrosine kinases (RTK) > PDGFR family > PDGFRA
* Target-based classification of drugs > Protein kinases > Receptor tyrosine kinases (RTK) > PDGFR family > PDGFRB
* Target-based classification of drugs > Protein kinases > Receptor tyrosine kinases (RTK) > PDGFR family > KIT (CD117)
* Target-based classification of drugs > Protein kinases > Receptor tyrosine kinases (RTK) > VEGFR family > VEGFR1 (FLT1)
* Target-based classification of drugs > Protein kinases > Receptor tyrosine kinases (RTK) > VEGFR family > VEGFR2 (KDR)
* Target-based classification of drugs > Protein kinases > Receptor tyrosine kinases (RTK) > VEGFR family > VEGFR3 (FLT4)
* Target-based classification of drugs > Protein kinases > Receptor tyrosine kinases (RTK) > RET family > RET

Comment
* Chemical structure group: DG01262

Cross-references
* CAS: 857876-30-3
* PubChem: 96025630
* LigandBox: D08947
